Category: Adenocarcinoma of colon
Organism: Homo sapiens
Source: DisGeNet, disease

Members (2):
1. PPP2R1B, RAD54L